fenuron
Homo sapiens, Comparative Toxicogenomics Database, MeSH C010727

Effects on cell and tissue processes:
- fenuron results in decreased head development, in Head (PMID 31708466)
